Pathway: geranyl diphosphate biosynthesis
Organism: Cannabis sativa (Hemp) (Marijuana)

Class: Isoprenoid biosynthesis

Sub-pathway: geranyl diphosphate from dimethylallyl diphosphate and isopentenyl diphosphate
Step 1 of 1: Farnesyl pyrophosphate synthase 1, gene FPPS1, UniProt A0A7J6HWR9, EC 2.5.1.10, 2.5.1.1
  isopentenyl diphosphate + dimethylallyl diphosphate => (2E)-geranyl diphosphate + diphosphate [RHEA:22408]
  isopentenyl diphosphate + (2E)-geranyl diphosphate => (2E,6E)-farnesyl diphosphate + diphosphate [RHEA:19361]
  Cofactors: Mg(2+)
  Location: Cytoplasm. Nucleus
  Evidence for the pathway: by similarity
Step 1 of 1: Farnesyl pyrophosphate synthase 2, gene FPPS2, UniProt A0A1V0QSH7, EC 2.5.1.10, 2.5.1.1
  isopentenyl diphosphate + dimethylallyl diphosphate => (2E)-geranyl diphosphate + diphosphate [RHEA:22408]
  isopentenyl diphosphate + (2E)-geranyl diphosphate => (2E,6E)-farnesyl diphosphate + diphosphate [RHEA:19361]
  Cofactors: Mg(2+)
  Location: Cytoplasm. Nucleus
  Evidence for the pathway: by similarity
